MNXR100348: Glycerol kinase

Reaction: H(+) + ADP + sn-glycerol 3-phosphate = ATP + glycerol
Mass and charge balanced.
EC numbers: 2.7.1.30 (glycerol kinase)

The same reaction in each source database:
- BiGG GLYK (Glycerol kinase): ADP C10H12N5O10P2 + Glycerol 3-phosphate + H+ = ATP C10H12N5O13P3 + Glycerol
- BiGG GLYK1 (Glycerol kinase (reversible)): ADP C10H12N5O10P2 + Glycerol 3-phosphate = ATP C10H12N5O13P3 + Glycerol
- BiGG GLYKg (Glycerolkinase(reversible),glycosome): ADP C10H12N5O10P2 + H+ + Glycerol 3-phosphate = ATP C10H12N5O13P3 + Glycerol
- BiGG GLYKm (Glycerol kinase): ADP C10H12N5O10P2 + Glycerol 3-phosphate + H+ = ATP C10H12N5O13P3 + Glycerol
- KEGG R00847 (ATP:glycerol 3-phosphotransferase): ATP + Glycerol <=> ADP + sn-Glycerol 3-phosphate
- MetaCyc GLYCEROL-KIN-RXN: glycerol + ATP <=> H+ + sn-glycerol 3-phosphate + ADP
- Rhea 21644: glycerol + ATP = sn-glycerol 3-phosphate + ADP + H(+)
- SABIO-RK 99: ATP + Glycerol = ADP + sn-Glycerol 3-phosphate
- ModelSEED rxn00615 (ATP:glycerol 3-phosphotransferase; ATP:glycerol-3-phosphotransferase; GK; Glycerol kinase; R00847; glyceric kinase; glycerokinase; glycerol kinase; glycerol kinase (phosphorylating); glycerol kinase (reversible); glycerolkinase): ATP + Glycerol = ADP + H+ + Glycerol-3-phosphate
- VMH GLYK: ATP + Glycerol => h + ADP + Glycerol 3-phosphate
- VMH GLYKm: ATP + Glycerol => h + ADP + Glycerol 3-phosphate
